# ABCB1
Organism: Homo sapiens
Identifier: P08183
Protein name: ATP-dependent translocase ABCB1

Regulation collected from pathway and interaction resources:
- PIM1 (Serine/threonine-protein kinase pim-1) activates ABCB1 [SIGNOR, Sparser; PMID 24333728, 32195185]
- PRKACA (cAMP-dependent protein kinase catalytic subunit alpha) acts on ABCB1 [HPRD, PhosphoSite, iPTMnet, phosphoELM; PMID 7909431, 94220047]
- PRKCA (Protein kinase C alpha type) acts on ABCB1 [HPRD, NetworKIN, PhosphoSite, iPTMnet, phosphoELM; PMID 17570479, 7909431]
- CUL1+RBX1+SKP1 complex inhibits ABCB1 [SIGNOR; PMID 26299618]
- FBXO21 (F-box only protein 21) inhibits ABCB1 [SIGNOR; PMID 26299618]
- FOXO1 (Forkhead box protein O1) activates ABCB1 [SPIKE; PMID 18390843]
- FOXO3 (Forkhead box protein O3) activates ABCB1 [SPIKE; PMID 18347152]
- NFYA+NFYB+NFYC complex activates ABCB1 [SPIKE; PMID 9632821]
- PPP5C (Serine/threonine-protein phosphatase 5) inhibits ABCB1 [SIGNOR; PMID 24333728]
- TP53 (Cellular tumor antigen p53) inhibits (majority of sources) or activates ABCB1 [SPIKE, Wang; PMID 10783169]
- Signalling regulators without a cited paper, each activates ABCB1: AKR1B1, ARNT, CASP3, HIF1A, IL6, MX2, MYCN, POLR1H, SP1, SRI, TNF, UGCG, VDR [Wang]
- Signalling regulators without a cited paper, each inhibits ABCB1: DHX9, DKK3, EGR1 [Wang]
- Signalling regulators without a cited paper, each acts on ABCB1: PRKCB, PRKCD, PRKCE, PRKCG, PRKX, PRKY [HPRD, PhosphoSite, phosphoELM]
- TP53 (Cellular tumor antigen p53) represses transcription of ABCB1 [ExTRI, NTNU.Curated, RegNetwork, SIGNOR, TFactS, TRED, TRRUST, DoRothEA confidence A; PMID 10029407, 10745175, 11096091, 11172607, 11350951, 11483599, 11920581, 1346476, 17952118, 18234965, 19714248, 7949467, 8502478, 8554604, 8679460, 8898977, 9112432, 9988237]
- YBX1 (Y-box-binding protein 1) activates (majority of sources) or inhibits ABCB1 [ExTRI, NTNU.Curated, PAZAR, SIGNOR, TRRUST, DoRothEA confidence D; PMID 10411657, 10597187, 10644769, 15569157, 16361573, 17072343, 18234965, 20099200, 20856196, 20929136, 21300134, 7908518, 8797596, 9748149, 20079629]
- NR1I2 (Nuclear receptor subfamily 1 group I member 2) induces transcription of ABCB1 [ExTRI, GEREDB, SIGNOR, TRRUST, DoRothEA confidence D; PMID 11329060, 16013442, 16847427, 17003290, 17011724, 17526937, 18540626, 20041327, 20558333, 20624464, 20719396, 20921307, 22363234, 23878263]
- SP1 (Transcription factor Sp1) induces transcription of ABCB1 [DoRothEA-A, ExTRI, HTRI, HTRIdb, RegNetwork, SIGNOR, TFactS, TRED, TRRUST, DoRothEA confidence A; PMID 10411657, 10644769, 10860921, 17363581, 18234965, 23133566, 7565762, 7621073, 8103518, 9458366]
- JUN (Transcription factor Jun) inhibits (majority of sources) or activates ABCB1 [ExTRI, GEREDB, RegNetwork, SIGNOR, TRED, TRRUST, DoRothEA confidence A; PMID 10369069, 12907627, 14612525, 17283040, 17452336, 18213731, 23678002]
- EGR1 (Early growth response protein 1) induces transcription of ABCB1 [ExTRI, PAZAR, RegNetwork, SIGNOR, TFactS, TRED, TRRUST, DoRothEA confidence A; PMID 10392899, 10860921, 11488907, 11734301, 23478574, 7565762]
- NFKB1 complex induces transcription of ABCB1 [ExTRI, TFactS, TRRUST; PMID 12527911, 18234965, 19763573, 20438634, 21054339, 22927901]
- NFKB1+NFKB2 complex induces transcription of ABCB1 [ExTRI, TFactS, TRRUST; PMID 12527911, 18234965, 19763573, 20438634, 21054339, 22927901]
- NFKB1+REL complex induces transcription of ABCB1 [ExTRI, TFactS, TRRUST; PMID 12527911, 18234965, 19763573, 20438634, 21054339, 22927901]
- NFKB1+RELA complex induces transcription of ABCB1 [ExTRI, TFactS, TRRUST; PMID 12527911, 18234965, 19763573, 20438634, 21054339, 22927901]
- NFKB1+RELB complex induces transcription of ABCB1 [ExTRI, TFactS, TRRUST; PMID 12527911, 18234965, 19763573, 20438634, 21054339, 22927901]
- NFKB2 complex induces transcription of ABCB1 [ExTRI, TFactS, TRRUST; PMID 12527911, 18234965, 19763573, 20438634, 21054339, 22927901]
- NFKB2+REL complex induces transcription of ABCB1 [ExTRI, TFactS, TRRUST; PMID 12527911, 18234965, 19763573, 20438634, 21054339, 22927901]
- NFKB2+RELA complex induces transcription of ABCB1 [ExTRI, TFactS, TRRUST; PMID 12527911, 18234965, 19763573, 20438634, 21054339, 22927901]
- NFKB2+RELB complex induces transcription of ABCB1 [ExTRI, TFactS, TRRUST; PMID 12527911, 18234965, 19763573, 20438634, 21054339, 22927901]
- REL complex induces transcription of ABCB1 [ExTRI, TFactS, TRRUST; PMID 12527911, 18234965, 19763573, 20438634, 21054339, 22927901]
- RELA (Transcription factor p65) induces transcription of ABCB1 [ExTRI, HOCOMOCO, TFactS, TRRUST, DoRothEA confidence A; PMID 10026303, 12527911, 18234965, 19763573, 21054339, 22927901]
- RELA complex induces transcription of ABCB1 [ExTRI, TFactS, TRRUST; PMID 12527911, 18234965, 19763573, 20438634, 21054339, 22927901]
- RELA+RELB complex induces transcription of ABCB1 [ExTRI, TFactS, TRRUST; PMID 12527911, 18234965, 19763573, 20438634, 21054339, 22927901]
- RELB complex induces transcription of ABCB1 [ExTRI, TFactS, TRRUST; PMID 12527911, 18234965, 19763573, 20438634, 21054339, 22927901]
- REL+RELA complex induces transcription of ABCB1 [ExTRI, TFactS, TRRUST; PMID 12527911, 18234965, 19763573, 20438634, 21054339, 22927901]
- REL+RELB complex induces transcription of ABCB1 [ExTRI, TFactS, TRRUST; PMID 12527911, 18234965, 19763573, 20438634, 21054339, 22927901]
- FOSB+JUN complex represses transcription of ABCB1 [ExTRI, GEREDB, SIGNOR, TRRUST; PMID 10369069, 12907627, 15044620, 17283040, 18213731]
- FOSB+JUNB complex represses transcription of ABCB1 [ExTRI, GEREDB, SIGNOR, TRRUST; PMID 10369069, 12907627, 15044620, 17283040, 18213731]
- FOSB+JUND complex represses transcription of ABCB1 [ExTRI, GEREDB, SIGNOR, TRRUST; PMID 10369069, 12907627, 15044620, 17283040, 18213731]
- FOSL1+JUN complex represses transcription of ABCB1 [ExTRI, GEREDB, SIGNOR, TRRUST; PMID 10369069, 12907627, 15044620, 17283040, 18213731]
- FOSL1+JUNB complex represses transcription of ABCB1 [ExTRI, GEREDB, SIGNOR, TRRUST; PMID 10369069, 12907627, 15044620, 17283040, 18213731]
- FOSL1+JUND complex represses transcription of ABCB1 [ExTRI, GEREDB, SIGNOR, TRRUST; PMID 10369069, 12907627, 15044620, 17283040, 18213731]
- FOSL2+JUN complex represses transcription of ABCB1 [ExTRI, GEREDB, SIGNOR, TRRUST; PMID 10369069, 12907627, 15044620, 17283040, 18213731]
- FOSL2+JUNB complex represses transcription of ABCB1 [ExTRI, GEREDB, SIGNOR, TRRUST; PMID 10369069, 12907627, 15044620, 17283040, 18213731]
- FOSL2+JUND complex represses transcription of ABCB1 [ExTRI, GEREDB, SIGNOR, TRRUST; PMID 10369069, 12907627, 15044620, 17283040, 18213731]
- FOS+JUN complex represses transcription of ABCB1 [ExTRI, GEREDB, SIGNOR, TRRUST; PMID 10369069, 12907627, 15044620, 17283040, 18213731]
- FOS+JUNB complex represses transcription of ABCB1 [ExTRI, GEREDB, SIGNOR, TRRUST; PMID 10369069, 12907627, 15044620, 17283040, 18213731]
- FOS+JUND complex represses transcription of ABCB1 [ExTRI, GEREDB, SIGNOR, TRRUST; PMID 10369069, 12907627, 15044620, 17283040, 18213731]
- HIF1A (Hypoxia-inducible factor 1-alpha) activates (majority of sources) or inhibits ABCB1 [ExTRI, RegNetwork, SIGNOR, TFactS, TFe, TRED, TRRUST, DoRothEA confidence A; PMID 12067980, 17433259, 17452336, 19128456, 20099200]
- JUN complex represses transcription of ABCB1 [ExTRI, GEREDB, SIGNOR, TRRUST; PMID 10369069, 12907627, 15044620, 17283040, 18213731]
- JUNB complex represses transcription of ABCB1 [ExTRI, GEREDB, SIGNOR, TRRUST; PMID 10369069, 12907627, 15044620, 17283040, 18213731]
- JUNB+JUND complex represses transcription of ABCB1 [ExTRI, GEREDB, SIGNOR, TRRUST; PMID 10369069, 12907627, 15044620, 17283040, 18213731]
- JUND complex represses transcription of ABCB1 [ExTRI, GEREDB, SIGNOR, TRRUST; PMID 10369069, 12907627, 15044620, 17283040, 18213731]
- JUN+JUNB complex represses transcription of ABCB1 [ExTRI, GEREDB, SIGNOR, TRRUST; PMID 10369069, 12907627, 15044620, 17283040, 18213731]
- JUN+JUND complex represses transcription of ABCB1 [ExTRI, GEREDB, SIGNOR, TRRUST; PMID 10369069, 12907627, 15044620, 17283040, 18213731]
- NFYA (Nuclear transcription factor Y subunit alpha) induces transcription of ABCB1 [DoRothEA-A, ExTRI, PAZAR, TRRUST, DoRothEA confidence A; PMID 16223781, 18234965, 22154511, 7961962, 9187262]
- CEBPB (CCAAT/enhancer-binding protein beta) induces transcription of ABCB1 [ExTRI, IntAct, RegNetwork, SIGNOR, TFactS, TRED, TRRUST, DoRothEA confidence A; PMID 15044620, 7961962, 9040943, 9712708]
- ETS1 (Protein C-ets-1) induces transcription of ABCB1 [ExTRI, GEREDB, NTNU.Curated, RegNetwork, SIGNOR, TRED, TRRUST, DoRothEA confidence A; PMID 11483599, 20392592, 22206665, 9584201]
- FOXO1 (Forkhead box protein O1) induces transcription of ABCB1 [ExTRI, GEREDB, NTNU.Curated, Pavlidis2021, TFactS, TFe, DoRothEA confidence A; PMID 18301748, 18390843, 20713551, 23763570]
- TCF7L2 (Transcription factor 7-like 2) induces transcription of ABCB1 [NTNU.Curated, Pavlidis2021, TFactS, TRRUST, DoRothEA confidence A; PMID 10987283, 12154096, 15592430, 20459685]
- CTNNB1 (Catenin beta-1) induces transcription of ABCB1 [TFactS; PMID 10987283, 12154096, 15592430]
- NFKB1 (Nuclear factor NF-kappa-B p105 subunit) activates (majority of sources) or inhibits ABCB1 [RegNetwork, TFactS, TRED, TRRUST, DoRothEA confidence A; PMID 12527911, 18234965, 19763573]
- WT1 (Wilms tumor protein) induces transcription of ABCB1 [ExTRI, RegNetwork, TRED, TRRUST, DoRothEA confidence A; PMID 10392899, 10860921, 11734301]
- CREB1 (Cyclic AMP-responsive element-binding protein 1) induces transcription of ABCB1 [ExTRI, NTNU.Curated; PMID 21054339, 23466342]
- FOXA2 (Hepatocyte nuclear factor 3-beta) induces transcription of ABCB1 [ExTRI, Pavlidis2021; PMID 19934400, 25667220]
- HDAC1 (Histone deacetylase 1) represses transcription of ABCB1 [SIGNOR, TRRUST; PMID 19435809, 20037778]
- HSF1 (Heat shock factor protein 1) induces transcription of ABCB1 [ExTRI, TRRUST, DoRothEA confidence D; PMID 10816597, 16382149]
- MYCN (N-myc proto-oncogene protein) activates (majority of sources) or inhibits ABCB1 [ExTRI, GEREDB, NTNU.Curated, SIGNOR, TRRUST, DoRothEA confidence D; PMID 12819037, 7923112]
- NR1H4 (Bile acid receptor) induces transcription of ABCB1 [ExTRI, NTNU.Curated; PMID 14527955, 24007921]
- RXRA (Retinoic acid receptor RXR-alpha) induces transcription of ABCB1 [ExTRI, NTNU.Curated; PMID 14527955, 24007921]
- STAT3 (Signal transducer and activator of transcription 3) induces transcription of ABCB1 [ExTRI, NTNU.Curated; PMID 21677772, 23911788]
- CDX2 (Homeobox protein CDX-2) induces transcription of ABCB1 [ExTRI, GEREDB, KEGG, NTNU.Curated, TRRUST, DoRothEA confidence A; PMID 20699370]
- E2F1 (Transcription factor E2F1) induces transcription of ABCB1 [ExTRI, NTNU.Curated, SIGNOR, TRRUST, DoRothEA confidence D; PMID 23542036]
- E2F4 (Transcription factor E2F4) regulates transcription of ABCB1 [HTRIdb; PMID 17531812]
- EAPP (E2F-associated phosphoprotein) induces transcription of ABCB1 [TRRUST; PMID 23542036]
- EP300 (Histone acetyltransferase p300) induces transcription of ABCB1 [TRRUST; PMID 22154511]
- ETV4 (ETS translocation variant 4) induces transcription of ABCB1 [ExTRI, NTNU.Curated; PMID 20980337]
- ETV6 (Transcription factor ETV6) represses transcription of ABCB1 [ExTRI, NTNU.Curated; PMID 15235109]
- FOXO3 (Forkhead box protein O3) induces transcription of ABCB1 [ExTRI, GEREDB, JASPAR, TFe, DoRothEA confidence A; PMID 18347152]
- GLI1 (Transcription activator GLI1) induces transcription of ABCB1 [ExTRI, NTNU.Curated; PMID 23423781]
- HIPK2 (Homeodomain-interacting protein kinase 2) represses transcription of ABCB1 [TRRUST; PMID 20646448]
- MBD1 (Methyl-CpG-binding domain protein 1) induces transcription of ABCB1 [ExTRI, TRRUST, DoRothEA confidence D; PMID 17667922]
- MECP2 (Methyl-CpG-binding protein 2) represses transcription of ABCB1 [SIGNOR, TRRUST, DoRothEA confidence D; PMID 11865062]
- NFYB (Nuclear transcription factor Y subunit beta) induces transcription of ABCB1 [TRRUST, DoRothEA confidence D; PMID 18234965]
- NFYC (Nuclear transcription factor Y subunit gamma) induces transcription of ABCB1 [TRRUST, DoRothEA confidence D; PMID 18234965]
- PGR (Progesterone receptor) induces transcription of ABCB1 [ExTRI, NTNU.Curated; PMID 17131043]
- PITX2 (Pituitary homeobox 2) induces transcription of ABCB1 [ExTRI, TRRUST, DoRothEA confidence D; PMID 23354914]
- POLR1H (DNA-directed RNA polymerase I subunit RPA12) induces transcription of ABCB1 [TRRUST; PMID 16373708]
- PPARA (Peroxisome proliferator-activated receptor alpha) induces transcription of ABCB1 [ExTRI, NTNU.Curated; PMID 24122873]
- RELB (Transcription factor RelB) induces transcription of ABCB1 [HOCOMOCO, TFactS, DoRothEA confidence A; PMID 12527911]
- RUNX2 (Runt-related transcription factor 2) induces transcription of ABCB1 [ExTRI, NTNU.Curated; PMID 20197312]
- RUNX3 (Runt-related transcription factor 3) represses transcription of ABCB1 [ExTRI, NTNU.Curated; PMID 15756676]
- SIRT1 (NAD-dependent protein deacetylase sirtuin-1) induces transcription of ABCB1 [SIGNOR, TRRUST; PMID 20713551]
- TCF4 (Transcription factor 4) induces transcription of ABCB1 [ARACNe-GTEx, ReMap, SIGNOR, TRRUST, DoRothEA confidence A; PMID 20459685]
- UHRF1 (E3 ubiquitin-protein ligase UHRF1) represses transcription of ABCB1 [TRRUST; PMID 20037778]
- Transcription factors without a cited paper, each regulates transcription of ABCB1: CEBPA [PAZAR, RegNetwork, TRED, DoRothEA confidence A]; TFAP2A [JASPAR, RegNetwork, TRED, DoRothEA confidence C]
- hsa-miR-129 targets the mRNA of ABCB1 [miRTarBase; PMID 25344911, 28012924]
- hsa-miR-186 targets the mRNA of ABCB1 [miRTarBase; PMID 26626440]
- hsa-miR-214 targets the mRNA of ABCB1 [miRTarBase; PMID 32095078]
- hsa-miR-223-3p targets the mRNA of ABCB1 [miRTarBase; PMID 23925649]
- hsa-miR-224-5p targets the mRNA of ABCB1 [miRTarBase; PMID 35426328]
- hsa-miR-296 targets the mRNA of ABCB1 [miRecords, ncRDeathDB; PMID 20485139]
- hsa-miR-296-3p targets the mRNA of ABCB1 [ncRDeathDB; PMID 20485139]
- hsa-miR-361-3p targets the mRNA of ABCB1 [ncRDeathDB; PMID 25057983]
- hsa-miR-361-5p targets the mRNA of ABCB1 [ncRDeathDB; PMID 25057983]
- hsa-miR-451a targets the mRNA of ABCB1 [miRTarBase, miRecords; PMID 18645025]
- hsa-miR-503 targets the mRNA of ABCB1 [ncRDeathDB; PMID 24398307]
- hsa-miR-503-3p targets the mRNA of ABCB1 [ncRDeathDB; PMID 24398307]
- hsa-miR-508-5p targets the mRNA of ABCB1 [miRTarBase; PMID 23893241]
- Small molecules without a cited paper, each acts on ABCB1: 108150, 11626560, 11643449, 123631, 13342, 176870, 216239, 30323, 3062316, 31703, 3385, 36314, 41867, 4212, 42611257, 42890, 460612, 46220502, 5284616, 5291, 5352062, 57379345, 5746, 5865, 5978, 60700, 6918992, 9854073, 9935639 [CancerDrugsDB]
- MRUL acts on ABCB1 [ncRDeathDB; PMID 24958102]
- Dephosphorylation at Ser661 by PPP5C [SIGNOR; PMID 24333728]
- Phosphorylation at Ser661 by PRKCA [HPRD, KEA, PhosphoSite, phosphoELM; PMID 17570479]; PRKCB [HPRD, PhosphoSite, phosphoELM]; PRKCG [HPRD, PhosphoSite, phosphoELM]; PRKCD [HPRD, PhosphoSite, phosphoELM]; PRKCE [HPRD, PhosphoSite, phosphoELM]
- Dephosphorylation at Ser667 by PPP5C [SIGNOR; PMID 24333728]
- Phosphorylation at Ser667 by PRKCA [HPRD, KEA, PhosphoSite, phosphoELM; PMID 17570479]; PRKACA [HPRD, PhosphoSite, phosphoELM]; PRKCB [HPRD, PhosphoSite, phosphoELM]; PRKCG [HPRD, PhosphoSite, phosphoELM]; PRKCD [HPRD, PhosphoSite, phosphoELM]; PRKCE [HPRD, PhosphoSite, phosphoELM]; PRKX [HPRD, PhosphoSite, phosphoELM]; PRKY [HPRD, PhosphoSite, phosphoELM]
- Dephosphorylation at Ser671 by PPP5C [SIGNOR; PMID 24333728]
- Phosphorylation at Ser671 by PRKCA [HPRD, KEA, PhosphoSite, phosphoELM; PMID 17570479]; PRKACA [HPRD, PhosphoSite, phosphoELM]; PRKCB [HPRD, PhosphoSite, phosphoELM]; PRKCG [HPRD, PhosphoSite, phosphoELM]; PRKCD [HPRD, PhosphoSite, phosphoELM]; PRKCE [HPRD, PhosphoSite, phosphoELM]
- Dephosphorylation at Ser683 by PIM1 [SIGNOR; PMID 24333728]
- Phosphorylation at Ser683 by PRKACA [HPRD, KEA, PhosphoSite, phosphoELM; PMID 7909431, 94220047]; PRKX [HPRD, PhosphoSite, phosphoELM]; PRKY [HPRD, PhosphoSite, phosphoELM]
- Binding partners, no direction known: CAV1 [HPRD, SPIKE; PMID 15498565]; RNF2 [HPRD, Lit-BM-17, SPIKE; PMID 17088979, 17145710]

Intercellular roles and location: cell surface, intracellular, plasma membrane, plasma membrane transmembrane, receptor, transmembrane, transporter